[glutaredoxin]-dithiol (cpd42072) in ModelSEED biochemistry

Consumed in:
- GSH + H+ + Arsenate + [glutaredoxin]-dithiol <=> H2O + Arsenite + glutathionyl-S-S-[glutaredoxin] (rxn49449)
- Lipid hydroperoxide + [glutaredoxin]-dithiol <=> H2O + Alcohol + Glutaredoxin disulfide (rxn55294)